MNXR138344: reaction in the MetaNetX namespace

Reaction: (S)-methylmalonyl-CoA (MNXM1107904) + 2 NADPH (MNXM738702) + Tri-methyl lignoceric acid (MNXM7837) = CO2 (MNXM13) + 2 NADP(+) (MNXM5) + Tetra-methyl hexacosanoate (MNXM6448) + CoA (MNXM727276) + H2O (WATER)
Not balanced or not checked.
Compounds:
- (S)-methylmalonyl-CoA (MNXM1107904; chebi:57327), C25H35N7O19P3S, charge -5, SMILES C[C@@H](C(=O)[O-])C(=O)SCCNC(=O)CCNC(=O)[C@H](O)C(C)(C)COP(=O)([O-])OP(=O)([O-])OC[C@H]1O[C@@H](N2C=NC3=C2N=CN=C3N)[C@H](O)[C@@H]1OP(=O)([O-])[O-]
- NADPH (MNXM738702; chebi:57783), C21H26N7O17P3, charge -4, SMILES NC(=O)C1=CN([C@@H]2O[C@H](COP(=O)([O-])OP(=O)([O-])OC[C@H]3O[C@@H](N4C=NC5=C4N=CN=C5N)[C@H](OP(=O)([O-])[O-])[C@@H]3O)[C@@H](O)[C@H]2O)C=CC1
- Tri-methyl lignoceric acid (MNXM7837; biggM:tmlgnc)
- CO2 (MNXM13; chebi:16526), CO2, charge 0, SMILES O=C=O
- NADP(+) (MNXM5; chebi:58349), C21H25N7O17P3, charge -3, SMILES NC(=O)C1=CC=C[N+]([C@@H]2O[C@H](COP(=O)([O-])OP(=O)([O-])OC[C@H]3O[C@@H](N4C=NC5=C4N=CN=C5N)[C@H](OP(=O)([O-])[O-])[C@@H]3O)[C@@H](O)[C@H]2O)=C1
- Tetra-methyl hexacosanoate (MNXM6448; biggM:tamhexc)
- CoA (MNXM727276; chebi:57287), C21H32N7O16P3S, charge -4, SMILES CC(C)(COP(=O)([O-])OP(=O)([O-])OC[C@H]1O[C@@H](N2C=NC3=C2N=CN=C3N)[C@H](O)[C@@H]1OP(=O)([O-])[O-])[C@@H](O)C(=O)NCCC(=O)NCCS
- H2O (WATER; mnx:WATER), H2O, charge 0, SMILES [H]O[H]

The same reaction in each source database:
- BiGG FASm2602: CO2 CO2 + Coenzyme A + H2O H2O + 2 Nicotinamide adenine dinucleotide phosphate + Tetra-methyl hexacosanoate = 3 H+ + (S)-Methylmalonyl-CoA + 2 Nicotinamide adenine dinucleotide phosphate - reduced + Tri-methyl lignoceric acid
